Reaction: demethylspheroidene O-methyltransferase
KEGG reaction R07533

Equation:
Chloroxanthin + S-Adenosyl-L-methionine <=> 3,4-Dihydrospheroidene + S-Adenosyl-L-homocysteine

Compounds:
- S-Adenosyl-L-methionine (C00019, C15H22N6O5S)
- S-Adenosyl-L-homocysteine (C00021, C14H20N6O5S)
- Chloroxanthin (C15892, C40H60O)
- 3,4-Dihydrospheroidene (C15895, C41H62O)

Substrate-product pairs:
- Chloroxanthin / 3,4-Dihydrospheroidene (RC02082)

Pathways:
- Carotenoid biosynthesis (map00906)
- Metabolic pathways (map01100)
- Biosynthesis of secondary metabolites (map01110)

Enzymes:
- demethylspheroidene O-methyltransferase (EC 2.1.1.210)

Orthologs:
- demethylspheroidene O-methyltransferase (crtF, K09846)

Comment:
- crtF
